Proposed IFN-Gamma-dependent mechanisms of hyperprogression
IFN-γ and CD38 in Hyperprogressive Cancer Development. Stefania Angelicola, et al. Cancers (Basel). 2021 Jan;13(2):309. PMC7830527, F2

Proposed IFN-γ-dependent mechanisms of hyperprogression. The release of IFN-γ from CD8+ T cells after ICI therapy can activate the inflammasome pathway by upregulating PD-L1 expression on tumor cells and activating NLRP3 signaling, resulting in immunosuppressive MDSC recruitment in the tumor microenvironment. At the same time, IFN-γ can induce IDO1 activity in tumor cells, which activates the JNK pathway, leading to p53 downregulation and tumor growth. Finally, the concomitant stimulation of tumor-specific CD8+ T cells by ICI therapy and T-cell-receptor (TCR) activation results in a hyperactivated immune environment in which IFN-γ triggers the activation-induced cell death (AICD) mechanism and T-cell Fas-mediated apoptosis.

Text mining of the figure suggests these Homo sapiens genes: IDO1, TLR4, WNT5A, NLRP3, CXCL5, CXCR2, FAS
